Pathway figure: Biosynthetic pathway of terpenoids catalyzed by prenyltransferases and biogenesis of HGL-DTGs from GGPP
Paper: Silencing Geranylgeranyl Diphosphate Synthase in Nicotiana attenuata Dramatically Impairs Resistance to Tobacco Hornworm. Amir Reza Jassbi, et al. Plant Physiol. 2008 Mar;146(3):974-986. PMC2259063, F1
